# pyridoxine 5-dehydrogenase
EC 1.1.99.9
Class: Oxidoreductases > Acting on the CH-OH group of donors > With unknown physiological acceptors
Systematic name: pyridoxine:acceptor 5-oxidoreductase
Also called: pyridoxal-5-dehydrogenase; pyridoxol 5-dehydrogenase; pyridoxin 5-dehydrogenase; pyridoxine dehydrogenase; pyridoxine 5'-dehydrogenase; pyridoxine:(acceptor) 5-oxidoreductase

Reaction
pyridoxine + acceptor = isopyridoxal + reduced acceptor

Reactions in KEGG
Pyridoxine + Oxygen <=> Isopyridoxal + Hydrogen peroxide (R01910)
Pyridoxine + Acceptor <=> Isopyridoxal + Reduced acceptor (R07154)

Substrates
pyridoxine; acceptor

Products
isopyridoxal; reduced acceptor

Pathways
Vitamin B6 metabolism (map00750)

Comment
A flavoprotein (FAD).

History
EC 1.1.99.9 created 1972, modified 1976

References
Sundaram TK and Snell EE. The bacterial oxidation of vitamin B6. V. The enzymatic formation of pyridoxal and isopyridoxal from pyridoxine. J Biol Chem 244:2577-84 (1969) PMID:5769992
